# tcrA regulon

Organism: Mycobacterium tuberculosis H37Rv
Source: Abasy Atlas

Activated targets (2):
- tcrA, two component DNA binding transcriptional regulator TcrA: weak evidence
- Rv0603, exported protein: weak evidence

Repressed targets (2):
- Rv2280: weak evidence
- nadE, glutamine-dependent NAD(+) synthetase: weak evidence

Targets with no stated sign (68):
- Rv2452c, hypothetical protein: weak evidence
- rnhB, ribonuclease HII: weak evidence
- PE_PGRS62, PE-PGRS family protein PE_PGRS62: weak evidence
- ald, L-alanine dehydrogenase: weak evidence
- Rv1265, hypothetical protein: weak evidence
- higB2, hypothetical protein: weak evidence
- fabD, malonyl CoA-acyl carrier protein transacylase: weak evidence
- Rv2307B, glycine-rich protein: weak evidence
- Rv2438A, hypothetical protein: weak evidence
- lppT, lipoprotein LppT: weak evidence
- lppY, lipoprotein LppY: weak evidence
- echA1, enoyl-CoA hydratase EchA1: weak evidence
- Rv2197c, transmembrane protein: weak evidence
- Rv3888c, membrane protein: weak evidence
- Rv2787, alanine-rich protein: weak evidence
- Rv1986, amino-acid transporter: weak evidence
- gpmA, 2,3-bisphosphoglycerate-dependent phosphoglycerate mutase: weak evidence
- sigE, ECF RNA polymerase sigma factor SigE: weak evidence
- Rv3007c, oxidoreductase: weak evidence
- ybeY, endoribonuclease: weak evidence
- Rv2562: weak evidence
- moaA1, cyclic pyranopterin monophosphate synthase 1: weak evidence
- Rv2779c, Lrp/AsnC family transcriptional regulator: weak evidence
- pntB, NAD(P) transhydrogenase subunit beta PntB: weak evidence
- trcR, two component transcriptional regulator TrcR: weak evidence
- Rv0188, transmembrane protein: weak evidence
- PE22, PE family protein PE22: weak evidence
- Rv1524, glycosyltransferase: weak evidence
- trmB, tRNA (guanine-N(7)-)-methyltransferase: weak evidence
- Rv1116, hypothetical protein: weak evidence
- PE31, PE family protein PE31: weak evidence
- ppe38, PPE family protein PPE38: weak evidence
- Rv1395, HTH-type transcriptional regulator: weak evidence
- mce3R, transcriptional repressor Mce3R: weak evidence
- Rv1503c, pseudo: weak evidence
- Rv3811, hypothetical protein: weak evidence
- Rv3034c, acetyltransferase: weak evidence
- Rv2588c, membrane protein secretion factor YajC: weak evidence
- lppL, lipoprotein LppL: weak evidence
- Rv2137c, hypothetical protein: weak evidence
- infB, translation initiation factor IF-2: weak evidence
- esxN, ESAT-6 like protein EsxN: weak evidence
- Rv1985c, HTH-type transcriptional regulator: weak evidence
- uppP, undecaprenyl-diphosphatase: weak evidence
- cyp132, cytochrome P450 Cyp132: weak evidence
- pks15, polyketide synthase: weak evidence
- Rv2884, transcriptional regulator: weak evidence
- mshB, 1D-myo-inositol 2-acetamido-2-deoxy-alpha-D-glucopyranoside deacetylase: weak evidence
- Rv2272, transmembrane protein: weak evidence
- Rv0688, ferredoxin reductase: weak evidence
- wag31, cell wall synthesis protein Wag31: weak evidence
- Rv0463, membrane protein: weak evidence
- Rv2571c, transmembrane protein: weak evidence
- Rv1776c, transcriptional regulator: weak evidence
- Rv3035, hypothetical protein: weak evidence
- Rv3706c, proline-rich protein: weak evidence
- eccB1, ESX-1 secretion system protein EccB: weak evidence
- Rv3108, hypothetical protein: weak evidence
- stp, multidrug resistance protein: weak evidence
- Rv0789c, hypothetical protein: weak evidence
- Rv2901c, hypothetical protein: weak evidence
- mazE6, antitoxin MazE6: weak evidence
- cyp144, cytochrome P450 Cyp144: weak evidence
- Rv0331, dehydrogenase/reductase: weak evidence
- dnaK, chaperone protein DnaK: weak evidence
- hbhA, heparin binding hemagglutinin HbhA: weak evidence
- PPE55, PPE family protein PPE55: weak evidence
- htpG, chaperone protein HtpG: weak evidence

Regulator gene: two component DNA binding transcriptional regulator TcrA
